CCL20 (Homo sapiens): relations recorded in Comparative Toxicogenomics Database
This database curates links between chemicals and genes. Its gene-to-gene pairs are inferred by rule, often only because both genes are linked to the same chemical, so the cited papers may not show a direct effect.

CCL20 has its expression controlled by DDIT3 [PMID 21220698]; ESR2 [PMID 19059307]; HNRNPD [PMID 21135123]; IL17A; IL1B [PMID 19273625]; IL23A [PMID 19273625]; NOG [PMID 27188386]; PPARA [PMID 19710929]; PPARG [PMID 16197558]; PTPN6 [PMID 18441283]; TGFB1 [PMID 30165855]; TLR2; TNF; TRIB3 [PMID 21220698].
CCL20 has its state changed by IL1A [PMID 15679580]; TNF [PMID 15679580].
CCL20 is affected by (-)-demecolcine [PMID 23649840]; (1->3)-beta-D-glucan [PMID 15191912]; 1-nitropyrene [PMID 19428942, 19879285, 21540303]; 17beta-estradiol [PMID 16298037, 20106945, 25878060, 30165855]; 2,3,7,8-tetrachlorodibenzodioxine [PMID 19933214, 20106945, 21632981, 22298810, 26159488, 26238291 and 3 more]; 2-tert-butylhydroquinone [PMID 35724838]; 3,3',4,4',5-pentachlorobiphenyl [PMID 23196670, 28351761]; 3-Nitrofluoranthene [PMID 19879285]; 3-chlorophenol [PMID 18486366]; 4-hydroxyphenyl retinamide [PMID 15958647]; 5-aza-2'-deoxycytidine [PMID 21856257]; 6alpha-methylprednisolone [PMID 19192274]; Arsenic [PMID 16835338, 25304211, 32525701]; Arsenic Trioxide [PMID 19828696]; Bardoxolone methyl [PMID 35724838]; Lactic Acid [PMID 30851411]; N(alpha)-methyl-L-tryptophan [PMID 31054353]; N-Nitrosopyrrolidine [PMID 32234424]; N-acetyl-L-cysteine [PMID 22385246]; Polystyrenes [PMID 25102311]; S-(1,2-dichlorovinyl)-L-cysteine [PMID 35811015]; Tenofovir [PMID 24205323]; Tryptanthrine [PMID 32173427]; Tungsten carbide [PMID 18078969]; Vincristine [PMID 23649840].
CCL20 is affected by Zinc deficiency [PMID 18593933]; aflatoxin B1 [PMID 20106945, 27153756]; aldehyde [PMID 25014914]; all-trans-retinoic acid [PMID 19828696, 20488242, 33167477]; amphotericin B [PMID 28534445]; andrographolide [PMID 35724838]; aripiprazole [PMID 31476115]; aristolochic acid A [PMID 33212167]; azathioprine [PMID 19192274]; benzene [PMID 21147609]; benzo[a]pyrene [PMID 20106945, 21632981, 22316170, 26238291, 28351761, 32234424]; benzo[a]pyrene diol epoxide I [PMID 26238291]; beta-naphthoflavone [PMID 32858204]; bis(2-chloroethyl) sulfide [PMID 25102026]; bisphenol A [PMID 25181051, 25878060, 27082013, 30903817, 37510359]; butan-1-ol [PMID 29432896]; butanal [PMID 26079696]; cadmium dichloride [PMID 26472689]; calcitriol [PMID 16002434, 26485663]; cannabidiol [PMID 31250491, 33244087, 36519830]; cannabinoid [PMID 31250491]; ciglitazone [PMID 16197558]; cinnamaldehyde [PMID 30806763]; cisplatin [PMID 33545341]; cobalt atom [PMID 18078969].
CCL20 is affected by copper(II) sulfate [PMID 19549813]; crocidolite asbestos [PMID 18687144, 24160326, 25757056]; cyclosporin A [PMID 20106945, 21632981, 23958496, 25562108, 27989131]; deoxynivalenol [PMID 23326479, 27757495, 35314294]; dioxygen [PMID 22535156]; dorsomorphin [PMID 27188386]; endosulfan [PMID 26159488]; eugenol [PMID 30806763]; formaldehyde [PMID 23649840]; fragrance [PMID 24768652]; fulvestrant [PMID 16298037]; fumonisin B1 [PMID 27757495, 30708112]; gemcitabine [PMID 17039268]; glucocorticoid [PMID 16306769]; glutathione [PMID 22385246]; hydrogen peroxide [PMID 18441283, 32949572]; iron(2+) sulfate (anhydrous) [PMID 19428942, 21540303]; leflunomide [PMID 28988120]; lipopolysaccharide [PMID 15860229, 16099135, 18192897, 19428942, 21135123, 21356202 and 4 more]; malathion [PMID 37047231]; melphalan [PMID 22363485]; mesalamine [PMID 16306769]; methotrexate [PMID 19192274]; methylisothiazolinone [PMID 30806763]; nickel atom [PMID 23195993, 24768652].
CCL20 is affected by nickel dichloride [PMID 17312168]; nickel sulfate [PMID 15679580, 16099135]; nicotinamide [PMID 22385246]; o-anisidine [PMID 28089782]; ozone [PMID 17095637, 18417511, 26342085, 30848106, 31476115]; paracetamol [PMID 22461450, 29067470]; paraquat [PMID 34097952]; pentanal [PMID 26079696]; peptidoglycan [PMID 15191912, 15860229]; perfluorononanoic acid [PMID 32588087]; perfluoroundecanoic acid [PMID 32916415]; phenobarbital [PMID 19159669]; pirinixic acid [PMID 19710929]; piroxicam [PMID 19192274]; potassium dichromate [PMID 15679580]; prednisolone [PMID 19192274]; propanal [PMID 26079696]; prostaglandin E2 [PMID 19273625]; raloxifene hydrochloride [PMID 14699072, 19059307]; ritonavir [PMID 26626330]; silicon dioxide [PMID 19428942, 21540303, 22431001, 23221170, 23806026, 24211531 and 3 more]; sirtinol [PMID 22385246]; sodium arsenite [PMID 21911445, 28595984, 34032870]; sodium aurothiomalate [PMID 19192274]; sodium dodecyl sulfate [PMID 15679580, 30806763, 31734321].
CCL20 is affected by sulforaphane [PMID 26833863]; tamoxifen [PMID 16298037, 19059307]; troglitazone [PMID 19140230]; tunicamycin [PMID 33545341]; valproic acid [PMID 28001369, 29154799]; vorinostat [PMID 18769122, 27188386]; zinc dichloride [PMID 19428942, 21540303, 27427241]; zoledronic acid [PMID 20977926, 24714768].